Pathway figure: Macrophage Pro-Resolving Mediators—the When and Where
Paper: Macrophage Pro-Resolving Mediators—the When and Where. JESMOND DALLI, et al. Microbiol Spectr. ;4(3):10.1128/microbiolspec.MCHD-0001-2014. PMC4922532, F6
Candidate Mus musculus genes, from OCR of the figure and alias matching: Lox, oh, Lta, Mar1

Caption: DHA is converted by human 12-lipoxygenase through a lipoxygenase reaction involving the abstraction of hydrogen and the antarafacial addition of molecular oxygen at carbon 14 to produce 14S-HpDHA, which is also converted to the 13,14-epoxide by the same enzyme () denoted 13S,14S-epoxide-maresin, which is further converted to the bioactive Maresin 1, which promotes resolution, reduces pain signaling, and promotes tissue regeneration. See text for further details and refs. (, , ). The epoxide 13,14S-epoxy-maresin is also bioactive and inhibits LTA4 hydrolase, limiting the production of LTB4 as well as the conversion of arachidonic acid to 12S-HpETE. These actions of the maresin epoxide indicate that activation of the pathway leads to down regulation of pro-inflammatory mediators during resolution.
